NFKBIE: innate immunity interactions
Curated in InnateDB. Organism: Homo sapiens.

BCL6 interacts with NFKBIE (transcriptional regulation; NFKBIE dna). chromatin immunoprecipitation assay, B cell, ascites, PMID 19965633
Complex of 3 interactors (physical association; NFKBIE dna). electrophoretic mobility shift assay, epithelial cell, cervical cancer cell line, PMID 15722553
IKBKB physically interacts with NFKBIE (physical interaction; NFKBIE dna). surface plasmon resonance, PMID 10320352
NFKB1 physically interacts with NFKBIE (physical interaction; NFKBIE dna). two hybrid, PMID 9315679; anti tag coimmunoprecipitation, kidney cell line, PMID 9315679; pull down, PMID 9315679
NFKBIE physically interacts with NFKB2 (physical interaction; NFKBIE dna). two hybrid, PMID 9135156; two hybrid, PMID 9315679; pull down, PMID 9315679
NFKBIE physically interacts with REL (physical interaction; NFKBIE dna). coimmunoprecipitation, T cell, T-lymphocyte cell line, PMID 9135156; anti tag coimmunoprecipitation, kidney cell line, PMID 9315679; pull down, PMID 8415639; pull down, PMID 9315679
NFKBIE physically interacts with Rel (physical interaction; NFKBIE dna). coimmunoprecipitation, pre-B cell, pre-B-lymphocyte, PMID 9135156
NFKBIE physically interacts with Rela (physical interaction; NFKBIE dna). coimmunoprecipitation, pre-B cell, pre-B-lymphocyte, PMID 9135156
PPP6R1 physically interacts with NFKBIE (physical interaction; NFKBIE dna). anti tag coimmunoprecipitation, kidney cell line, PMID 16769727
PPP6R2 physically interacts with NFKBIE (physical interaction; NFKBIE dna). anti tag coimmunoprecipitation, kidney cell line, PMID 16769727
RELA physically interacts with NFKBIE (physical interaction; NFKBIE dna). chromatin immunoprecipitation assays, epithelial cell, cervical cancer cell line, PMID 15722553; electrophoretic mobility supershift assay, PMID 15722553
RELA physically interacts with NFKBIE (physical interaction; NFKBIE dna). coimmunoprecipitation, T cell, T-lymphocyte cell line, PMID 9135156; anti tag coimmunoprecipitation, kidney cell line, PMID 9315679; two hybrid, PMID 9315679; pull down, PMID 9315679; two hybrid, PMID 21988832
XPO1 physically interacts with NFKBIE (physical interaction; NFKBIE dna). affinity chromatography technology, kidney cell line, PMID 11970947